Pathway figure: Summary of signaling events and downstream transcription factors driving specification of the blood stem cell lineage
Paper: Dissecting BMP signaling input into the gene regulatory networks driving specification of the blood stem cell lineage. Arif Kirmizitas, et al. Proc Natl Acad Sci U S A. 2017 Jun 6;114(23):5814-5821. PMC5468621, F5
Possible Homo sapiens genes, matched automatically to the figure's text: ETV2, HHEX, GATA2, NOTCH1

Caption: Summary of signaling events and downstream transcription factors driving specification of the blood stem cell lineage. The hemangioblast GRN commences with the expression of fli1, which is genetically upstream of gata2 and flk1/kdr (). Meanwhile, TGFB signaling has an inhibitory effect on fli1 expression (). BMP signaling, presumably through activation Smad transcription factors, together with Fli1, is first required for gata2 expression before stage 20 (*1) and then for kdr expression at stage 20 (*2) (current study). The genes that are affected consequentially at those stages are colored gray. VEGFA small isoform (VEGFA122) then activates Kdr receptor which lead to the expression of scl/tal1 and hhex (). Finally, BMP signaling is still required at stage 23–26 for the initiation of gata2 expression later in the DA (*3) (current study). Later, VEGFA medium isoform (VEGFA170) from somites induces Notch1, which in turn is required for the maintenance of gata2 expression and induction of runx1 (). The requirements for each signaling pathway are indicated by color-matching the text with the transcription factors. The three inputs from BMP signaling are shown with asterisks (*).
